MNXR167277: reaction in the MetaNetX namespace

Reaction: 1-heptadecanoyl-sn-glycero-3-phosphate (MNXM1103745) + (9Z)-octadecenoyl-CoA (MNXM1364155) = 1-heptadecanoyl-2-(9Z)-octadecenoyl-sn-glycero-3-phosphate (MNXM66541) + CoA (MNXM727276)
Mass and charge balanced.
Compounds:
- 1-heptadecanoyl-sn-glycero-3-phosphate (MNXM1103745; chebi:74554), C20H39O7P, charge -2, SMILES CCCCCCCCCCCCCCCCC(=O)OC[C@@H](O)COP(=O)([O-])[O-]
- (9Z)-octadecenoyl-CoA (MNXM1364155; chebi:57387), C39H64N7O17P3S, charge -4, SMILES CCCCCCCC/C=C\CCCCCCCC(=O)SCCNC(=O)CCNC(=O)[C@H](O)C(C)(C)COP(=O)([O-])OP(=O)([O-])OC[C@H]1O[C@@H](N2C=NC3=C2N=CN=C3N)[C@H](O)[C@@H]1OP(=O)([O-])[O-]
- 1-heptadecanoyl-2-(9Z)-octadecenoyl-sn-glycero-3-phosphate (MNXM66541; chebi:74556), C38H71O8P, charge -2, SMILES CCCCCCCC/C=C\CCCCCCCC(=O)O[C@H](COC(=O)CCCCCCCCCCCCCCCC)COP(=O)([O-])[O-]
- CoA (MNXM727276; chebi:57287), C21H32N7O16P3S, charge -4, SMILES CC(C)(COP(=O)([O-])OP(=O)([O-])OC[C@H]1O[C@@H](N2C=NC3=C2N=CN=C3N)[C@H](O)[C@@H]1OP(=O)([O-])[O-])[C@@H](O)C(=O)NCCC(=O)NCCS

The same reaction in each source database:
- Rhea 37151: 1-heptadecanoyl-sn-glycero-3-phosphate + (9Z)-octadecenoyl-CoA = 1-heptadecanoyl-2-(9Z)-octadecenoyl-sn-glycero-3-phosphate + CoA
